Reaction: 2,3-Dihydroxy-1,1,1-trichloro-2,2-bis(4'-chlorophenyl)ethane + Oxygen <=> 6-Oxo-2-hydroxy-7-(4'-chlorophenyl)-3,8,8,8-tetrachloroocta-2E,4E-dienoate
KEGG reaction R05257

[Equation]
2,3-Dihydroxy-1,1,1-trichloro-2,2-bis(4'-chlorophenyl)ethane + Oxygen <=> 6-Oxo-2-hydroxy-7-(4'-chlorophenyl)-3,8,8,8-tetrachloroocta-2E,4E-dienoate

[Compounds]
- Oxygen (C00007, O2)
- 2,3-Dihydroxy-1,1,1-trichloro-2,2-bis(4'-chlorophenyl)ethane (C06650, C14H9Cl5O2)
- 6-Oxo-2-hydroxy-7-(4'-chlorophenyl)-3,8,8,8-tetrachloroocta-2E,4E-dienoate (C06651, C14H9Cl5O4)

[Substrate-product pairs]
- 2,3-Dihydroxy-1,1,1-trichloro-2,2-bis(4'-chlorophenyl)ethane / 6-Oxo-2-hydroxy-7-(4'-chlorophenyl)-3,8,8,8-tetrachloroocta-2E,4E-dienoate (RC01308)

[Enzymes]
- (EC 1.13.11.-)

[Comment]
- 2,3-dihydroxy DDT 1,2-dioxygenase
